Pathway: 4-hydroxyphenylacetate degradation
Organism: Escherichia coli

Class: Aromatic compound metabolism

Sub-pathway: pyruvate and succinate semialdehyde from 4-hydroxyphenylacetate
Step 1 of 7: 4-hydroxyphenylacetate 3-monooxygenase oxygenase component, gene hpaB, UniProt Q57160, EC 1.14.14.9
  4-hydroxyphenylacetate + FADH2 + O2 = 3,4-dihydroxyphenylacetate + FAD + H2O + H(+) [RHEA:30595] PMID:10653707
Step 1 of 7: 4-hydroxyphenylacetate 3-monooxygenase reductase component, gene hpaC, UniProt Q57501, EC 1.5.1.36
  a reduced flavin + NAD(+) = an oxidized flavin + NADH + 2 H(+) [RHEA:31303]
  Function: Catalyzes the reduction of free flavins (FMN, FAD and riboflavin) by NADH. Subsequently, the reduced flavins diffuse to the large HpaB component or to other electron acceptors such as cytochrome c and Fe(3+) ion.
Step 2 of 7: 3,4-dihydroxyphenylacetate 2,3-dioxygenase, gene hpcB, UniProt Q05353, EC 1.13.11.15
  3,4-dihydroxyphenylacetate + O2 = 2-hydroxy-5-carboxymethylmuconate semialdehyde + H(+) [RHEA:15633]
  Cofactors: Fe cation
  Function: Transforms homoprotocatechuic acid (HPC) into 5-carboxymethyl-2-hydroxy-muconic semialdehyde (CHMS).
Step 3 of 7: 5-carboxymethyl-2-hydroxymuconate semialdehyde dehydrogenase, gene hpcC, UniProt P42269, EC 1.2.1.60
  2-hydroxy-5-carboxymethylmuconate semialdehyde + NAD(+) + H2O => (2E,4Z)-5-hydroxypenta-2,4-diene-1,2,5-tricarboxylate + NADH + 2 H(+) [RHEA:15681] PMID:2656390
  Function: Catalyzes the conversion of 5-carboxymethyl-2-hydroxy-muconic semialdehyde (CHMS) into 5-carboxymethyl-2-hydroxy-muconic acid (CHM or (2E,4Z)-5-hydroxypenta-2,4-diene-1,2,5-tricarboxylate). Is involved in a meta-cleavage pathway for the catabolism of 4-hydroxyphenylacetate (4-HPA) via homoprotocatechuate (HPC or 3,4-dihydroxyphenylacetate).
  Evidence for the pathway: curator inference (PMID:2656390, PMID:7737515)
Step 4 of 7: 4-hydroxyphenylacetate degradation bifunctional isomerase/decarboxylase, gene hpaG, UniProt Q46978, EC 5.3.3.10, 4.1.1.68
  (2E,4Z)-5-hydroxypenta-2,4-diene-1,2,5-tricarboxylate = (3E,5R)-5-carboxy-2-oxohept-3-enedioate [RHEA:18813]
  (3E,5R)-5-carboxy-2-oxohept-3-enedioate + H(+) = (4Z)-2-oxohept-4-enedioate + CO2 [RHEA:14397]
  Cofactors: Mg(2+)
  Function: Decarboxylates OPET (5-oxo-pent-3-ene-1,2,5-tricarboxylic acid) into HHDD (2-hydroxy-hept-2,4-diene-1,7-dioate) and isomerizes it to OHED (2-oxo-hept-3-ene-1,7-dioate).
Step 4 of 7: 5-carboxymethyl-2-hydroxymuconate Delta-isomerase, gene hpcD, UniProt Q05354, EC 5.3.3.10
  (2E,4Z)-5-hydroxypenta-2,4-diene-1,2,5-tricarboxylate = (3E,5R)-5-carboxy-2-oxohept-3-enedioate [RHEA:18813] PMID:2194841
  Function: Transforms 5-carboxymethyl-2-hydroxy-muconic acid (CHM) into 5-oxo-pent-3-ene-1,2,5-tricarboxylic acid (OPET).
Step 4 of 7: Homoprotocatechuate catabolism bifunctional isomerase/decarboxylase, gene hpcE, UniProt P37352, EC 5.3.3.10, 4.1.1.68
  (2E,4Z)-5-hydroxypenta-2,4-diene-1,2,5-tricarboxylate = (3E,5R)-5-carboxy-2-oxohept-3-enedioate [RHEA:18813] PMID:8223600
  (3E,5R)-5-carboxy-2-oxohept-3-enedioate + H(+) = (4Z)-2-oxohept-4-enedioate + CO2 [RHEA:14397] PMID:8223600
  Cofactors: Mg(2+)
  Function: Decarboxylates OPET (5-oxo-pent-3-ene-1,2,5-tricarboxylic acid) into HHDD (2-hydroxy-hept-2,4-diene-1,7-dioate) and isomerizes it to OHED (2-oxo-hept-3-ene-1,7-dioate).
Step 5 of 7: 4-hydroxyphenylacetate degradation bifunctional isomerase/decarboxylase, gene hpaG, UniProt Q46978, EC 5.3.3.10, 4.1.1.68
  (2E,4Z)-5-hydroxypenta-2,4-diene-1,2,5-tricarboxylate = (3E,5R)-5-carboxy-2-oxohept-3-enedioate [RHEA:18813]
  (3E,5R)-5-carboxy-2-oxohept-3-enedioate + H(+) = (4Z)-2-oxohept-4-enedioate + CO2 [RHEA:14397]
  Cofactors: Mg(2+)
Step 5 of 7: Homoprotocatechuate catabolism bifunctional isomerase/decarboxylase, gene hpcE, UniProt P37352, EC 5.3.3.10, 4.1.1.68
  (2E,4Z)-5-hydroxypenta-2,4-diene-1,2,5-tricarboxylate = (3E,5R)-5-carboxy-2-oxohept-3-enedioate [RHEA:18813] PMID:8223600
  (3E,5R)-5-carboxy-2-oxohept-3-enedioate + H(+) = (4Z)-2-oxohept-4-enedioate + CO2 [RHEA:14397] PMID:8223600
  Cofactors: Mg(2+)
Step 6 of 7: 2-oxo-hept-4-ene-1,7-dioate hydratase, gene hpcG, UniProt P42270, EC 4.2.1.163
  (4Z)-2-oxohept-4-enedioate + H2O = (4S)-4-hydroxy-2-oxoheptanedioate [RHEA:42072] PMID:17559873
  Cofactors: Mg(2+)
  Function: Transforms 2-oxo-hept-4-ene-1,7-dioate (OHED) into 4-hydroxy-2-oxoheptanedioate, a step in the 4-hydroxyphenylacetic acid (4-HPA) degradation pathway.
Step 7 of 7: 4-hydroxy-2-oxo-heptane-1,7-dioate aldolase, gene hpcH, UniProt Q47098, EC 4.1.2.52
  4-hydroxy-2-oxoheptanedioate = succinate semialdehyde + pyruvate [RHEA:25788]
  Cofactors: Co(2+), Mn(2+), Zn(2+), Fe(2+), Mg(2+)
  Regulation: Competitively inhibited by oxalate.
  Function: Catalyzes the reversible retro-aldol cleavage of 4-hydroxy-2-ketoheptane-1,7-dioate (HKHD) to pyruvate and succinate semialdehyde. Is also able to catalyze the aldol cleavage of 4-hydroxy-2-ketopentanoate and 4-hydroxy-2-ketohexanoate. Is not stereospecific since it can cleave both substrate enantiomers. Also exhibits significant oxaloacetate decarboxylase activity in vitro. In the reverse direction, is able to condense a range of aldehyde acceptors (from two to five carbons in length) with pyruvate or 2-oxobutanoate. Unlike with BphI from Burkholderia xenovorans, the aldol addition reaction lacks stereospecificity, producing a racemic mixture.
